Drug: Vapreotide (USAN/INN)
KEGG drug D06281

[Properties]
- Formula: C57H70N12O9S2
- Exact mass: 1130.4830
- Mol weight: 1131.37
- Type: Peptide
- Sequence: FCYWKVCW (Disulfide bridge: 2-7)

[Efficacy]
- Antineoplastic, Hemostatic (gastrointestinal tract), Somatostatin receptor agonist

[Targets]
- SSTR2
- SSTR5

[Pathways of the targets]
- Neuroactive ligand-receptor interaction (hsa04080)
- Gastric acid secretion (hsa04971)

[Interactions]
- Drug interaction

[Class]
- Hormonal agent
- DG01588  Somatostatin receptor agonist

[Classification]
- Anatomical Therapeutic Chemical (ATC) classification > H SYSTEMIC HORMONAL PREPARATIONS, EXCL. SEX HORMONES AND INSULINS > H01 PITUITARY AND HYPOTHALAMIC HORMONES AND ANALOGUES > H01C HYPOTHALAMIC HORMONES > H01CB Somatostatin and analogues > H01CB04 Vapreotide
- Drug groups > Hormonal agent > DG01588  Somatostatin receptor agonist > DG00502  Vapreotide
- Target-based classification of drugs > G Protein-coupled receptors > Rhodopsin family > Somatostatin > SSTR2
- Target-based classification of drugs > G Protein-coupled receptors > Rhodopsin family > Somatostatin > SSTR5

[Comment]
- ATC code: H01CB04
- Chemical structure group: DG00502

[Cross-references]
- CAS: 103222-11-3
- PubChem: 47207938
- LigandBox: D06281
- J-GLOBAL: J390.648E
